Complex: Fatty Acid Import Complex
Organism: Saccharomyces cerevisiae S288C
Source: CYC2008 curated catalogue

Subunits:
FAA1
FAA4
FAT1

Method: Two-hybrid,Affinity Capture-Western
References: PMID 12601005